Possible mechanisms for growth hormone (GH) deficiency in children with mosaic gain-of-function mutations in the PI3K-AKT-MTOR pathway:
Growth Hormone Deficiency in MCAP: An Association with Activating Mutations in PIK3CA. Shanlee Davis, et al. Am J Med Genet A. ;182(1):162-168. PMC7262792, F3

1) Hypopituitarism associated with other central nervous system abnormalities (classic GH deficiency); 2) negative inhibition of GHRH from the IGF-1R signaling pathway being constitutively activated at the level of the hypothalamus; 3) negative feedback from cell growth signaling products of the constituently active PI3K pathway in target cells; and 4) increased clearance of growth factors. GHRH = growth hormone releasing hormone; GH = growth hormone; IGF-1 = insulin-like growth factor 1; R=receptor; IGFBP-3 = insulin-like binding protein 3

Possible Homo sapiens genes, matched automatically to the figure's text: IGF1R, GHRH, IGFBP3, IGF1, MTOR
